Organism: Homo sapiens
EC: 3.1.-.-
Location: Nucleus; nucleolus; Chromosome; telomere (Probable)
General function: Involved in binding
Specific function: Component of the telomerase ribonucleoprotein (RNP) complex that is essential for the replication of chromosome termini. May have a general role in telomere regulation. Promotes in vitro the ability of TERT to elongate telomeres. Overexpression induces telomere uncapping, chromosomal end-to-end fusions (telomeric DNA persists at the fusion points) and did not perturb TRF2 telomeric localization. Dephosphorylates RENT1. Plays a role in nonsense-mediated mRNA decay. May function as endonuclease. Degrades single-stranded RNA (ssRNA), but not ssDNA or dsRNA
Domains: EST1 (PF10374)

## Associated metabolites
Manganese

## References
PMID 15489334, PMID 19690332, PMID 19413330, PMID 12168954, PMID 17974005, PMID 9872452, PMID 19179534, PMID 12676087, PMID 12699629, PMID 12554878, PMID 17053788

Protein: Telomerase-binding protein EST1A (gene SMG6, UniProt Q86US8, HMDBP08841, locus 17p13.3); also called EST1-like protein A, Ever shorter telomeres 1A, Smg-6 homolog, Telomerase subunit EST1A, hSmg5/7a